Kinetic measurements of one enzymatic reaction
Also curated for: Escherichia coli EC 2.7.7.76 molybdenum cofactor cytidylyltransferase (PMID 21081498).

Reaction: MocA-M1-M2 + PaoD <-> Enzyme-ligand complex (SABIO-RK)